PNLIPRP3 (Homo sapiens): relations recorded in HumanCyc
The pairs below are inferred automatically from reactions and complexes. Any citations are for those, not for the pair itself.

PNLIPRP3 catalyses a step that follows the step catalysed by DGAT1; DGAT2; MOGAT1; MOGAT3.
PNLIPRP3 catalyses a step that precedes the step catalysed by AGK; CEPT1 [PMID 10191259]; DGAT1; DGAT2; DGKA; DGKB; DGKD; DGKE; DGKG; DGKH; DGKI; DGKK; DGKQ; DGKZ; MOGAT1; MOGAT3; SELENOI [PMID 17132865].